paf1 (ZFIN:ZDB-GENE-050506-101)
GO-CAM causal activity model. Organism: Danio rerio.

Other statements:
- paf1 (located in nucleus) [PMID 21338598]
- paf1 (part of Cdc73/Paf1 complex) [PMID 21338598]